Isopentenyl diphosphate biosynthesis via DXP pathway in Sphingopyxis alaskensis (strain DSM 13593 / LMG 18877 / RB2256) (Sphingomonas alaskensis)

Class: Isoprenoid biosynthesis

Sub-pathway: isopentenyl diphosphate from 1-deoxy-D-xylulose 5-phosphate
Step 2 of 6: Bifunctional enzyme IspD/IspF, gene ispDF (Sala_1278), UniProt Q1GTN0, EC 2.7.7.60, 4.6.1.12
  2-C-methyl-D-erythritol 4-phosphate + CTP + H(+) = 4-CDP-2-C-methyl-D-erythritol + diphosphate [RHEA:13429]
  4-CDP-2-C-methyl-D-erythritol 2-phosphate = 2-C-methyl-D-erythritol 2,4-cyclic diphosphate + CMP [RHEA:23864]
  Cofactors: a divalent metal cation
  Function: Bifunctional enzyme that catalyzes the formation of 4-diphosphocytidyl-2-C-methyl-D-erythritol from CTP and 2-C-methyl-D-erythritol 4-phosphate (MEP) (IspD), and catalyzes the conversion of 4-diphosphocytidyl-2-C-methyl-D-erythritol 2-phosphate (CDP-ME2P) to 2-C-methyl-D-erythritol 2,4-cyclodiphosphate (ME-CPP) with a corresponding release of cytidine 5-monophosphate (CMP) (IspF).
  Evidence for the pathway: by sequence model
Step 3 of 6: 4-diphosphocytidyl-2-C-methyl-D-erythritol kinase, gene ispE (Sala_1187), UniProt Q1GTW9, EC 2.7.1.148
  4-CDP-2-C-methyl-D-erythritol + ATP = 4-CDP-2-C-methyl-D-erythritol 2-phosphate + ADP + H(+) [RHEA:18437]
  Function: Catalyzes the phosphorylation of the position 2 hydroxy group of 4-diphosphocytidyl-2C-methyl-D-erythritol.
  Evidence for the pathway: by sequence model
Step 4 of 6: Bifunctional enzyme IspD/IspF, gene ispDF (Sala_1278), UniProt Q1GTN0, EC 2.7.7.60, 4.6.1.12
  2-C-methyl-D-erythritol 4-phosphate + CTP + H(+) = 4-CDP-2-C-methyl-D-erythritol + diphosphate [RHEA:13429]
  4-CDP-2-C-methyl-D-erythritol 2-phosphate = 2-C-methyl-D-erythritol 2,4-cyclic diphosphate + CMP [RHEA:23864]
  Cofactors: a divalent metal cation
  Evidence for the pathway: by sequence model
